Text mining of the figure suggests these Homo sapiens genes: XK, WDTC1, XDH

Caption: Schematic representation of different xylose-consuming pathways, glucose metabolic pathway and furan detoxification in S. cerevisiae
Paper: Xylose fermentation efficiency of industrial Saccharomyces cerevisiae yeast with separate or combined xylose reductase/xylitol dehydrogenase and xylose isomerase pathways. Joana T. Cunha, et al. Biotechnol Biofuels. 2019;12:20. PMC6348659, F5
Pathway figure: Schematic representation of different xylose-consuming pathways, glucose metabolic pathway and furan detoxification in S
